Omega-9 fatty acid synthesis
Mus musculus pathway, WikiPathways WP4351
Classified as: unsaturated fatty acid biosynthetic pathway; fatty acid metabolic pathway; fatty acid elongation pathway

This pathway is inspired by the Lipidmaps>Omega-9 and other fatty acids.
Omega-9 FAs (Fatty acids) are fats which can be obtained from diet, but also produced endogenously. These lipids are monounsaturated (indicating one double bonds in the lipid tail).The position of the double bond is counted from the tail end of the lipid chain.
This pathway also indicated saturated fats (without a double bond), such as stearic acid, arachidic acid etc.

Steps of the pathway (the order is not curated; it follows the arrows of the diagram):
1. Lauric acid -> Myristic acid (catalysed by Fasn)
2. Myristic acid -> Palmitic acid (catalysed by Fasn)
3. Palmitic acid => CoA(16:0) (catalysed by (Acsl1, Acsl3, Acsl4); Rhea 30752)
4. CoA(16:0) => CoA(16:1(9Z)) (catalysed by Scd2; Rhea 36932)
5. CoA(16:0) -> CoA(18:0) (catalysed by Elovl6)
6. CoA(16:1(9Z)) => 16:1(9Z) (catalysed by (Acot1, Acot2); Rhea 40132; EC:3.1.2.2)
7. CoA(18:0) -> CoA(18:1(9Z)) (catalysed by Scd2)
8. CoA(18:0) => Stearic acid (Rhea 30140)
9. CoA(18:0) -> CoA(20:0) (catalysed by Elovl3)
10. CoA(18:1(9Z)) => CoA(18:2(6Z,9Z)) (catalysed by Fads2; Rhea 25857)
11. CoA(18:1(9Z)) => Oleic acid (Rhea 40140)
12. CoA(18:1(9Z)) -> CoA(20:1(11Z)) (catalysed by (Elovl2, Elovl5))
13. CoA(18:2(6Z,9Z)) => 18:2(6Z,9Z) (catalysed by Acot2; Rhea 40144; EC:3.1.2.2)
14. CoA(18:2(6Z,9Z)) -> CoA(20:2(8Z,11Z)) (catalysed by (Elovl2, Elovl5))
15. CoA(20:2(8Z,11Z)) -> CoA(20:3(5Z,8Z,11Z)) (catalysed by Fads1)
16. CoA(20:2(8Z,11Z)) -> 20:2(8Z,11Z)
17. CoA(20:3(5Z,8Z,11Z)) => 20:3(5Z,8Z,11Z) (catalysed by Acot1; EC:3.1.2.2)
18. CoA(20:1(11Z)) -> CoA(22:1(13Z)) (catalysed by (Elovl2, Elovl5))
19. CoA(22:1(13Z)) -> cis-erucic acid
20. CoA(22:1(13Z)) -> CoA(24:1(15Z)) (catalysed by (Elovl2, Elovl5))
21. CoA(24:1(15Z)) -> 24:1(15Z))
22. CoA(20:0) => Arachidic acid (Rhea 40148)
23. CoA(20:0) -> CoA(22:0) (catalysed by Elovl3)
24. CoA(22:0) => Behenic acid (Rhea 40784)
25. CoA(22:0) -> CoA(24:0) (catalysed by Elovl1)
26. CoA(24:0) => Lignoceric acid (Rhea 40788)
27. CoA(24:0) -> CoA(26:0) (catalysed by Elovl1)
28. CoA(26:0) => Cerotic acid (Rhea 40792)

Gene products (14): Fads1, Acsl1, Fasn, Acsl3, Acsl4, Elovl2, Elovl5, Elovl6, Elovl3, Elovl1, Scd2, Fads2, Acot1, Acot2

Small molecules: CoA(20:0), Lauric acid, Myristic acid, CoA(16:0), CoA(16:1(9Z)), CoA(18:1(9Z)), CoA(18:2(6Z,9Z)), CoA(20:1(11Z)), CoA(20:2(8Z,11Z)), 18:2(6Z,9Z), Stearic acid, 16:1(9Z), CoA(18:0), Palmitic acid, CoA(22:0), CoA(24:0), CoA(26:0), Arachidic acid, Behenic acid, Lignoceric acid, Cerotic acid, CoA(22:1(13Z)), CoA(24:1(15Z)), 20:2(8Z,11Z), CoA(20:3(5Z,8Z,11Z)), 20:3(5Z,8Z,11Z), Oleic acid, 24:1(15Z)), cis-erucic acid

Notes on components:
- 24:1(15Z)): AKA cis-selacholeic acid
- cis-erucic acid: AKA cis-selacholeic acid
References:
- Dennis EA et al. (2010) A mouse macrophage lipidome. J Biol Chem. PMID 20923771